A compound

[Properties]
- Formula: C13H28N4O6
- Exact mass: 336.2009
- Mol weight: 336.38

The compound described above: Istamycin KL1
KEGG compound C17983

[Cross-references]
- PubChem: 96024203
- ChEBI: 81434
